The NhaC Na+:H+ Antiporter (NhaC) Family (TC 2.A.35)

Transporter Classification Database family. Class 2: Electrochemical Potential-driven Transporters; subclass 2.A: Porters (uniporters, symporters, antiporters). Superfamily: IT Superfamily.

Two members of the NhaC family have been functionally characterized. One is believed to be a Na+:H+ antiporter (Ito et al., 1997); the other is a malate · H+:lactate · Na+ antiporter (Wei et al., 2000). Several paralogues are found in Vibrio cholerae, and two paralogues each are found encoded in the completely sequenced genomes of Haemophilus influenzae and Bacillus subtilis. E. coli lacks such a homologue. Pyrococcus species also have at least one homologue each. Thus, members of the NhaC family are found in both Gram-negative bacteria and Gram-positive bacteria as well as archaea. NhaC of B. firmus is 462 amino acyl residues long and possesses 12 putative transmembrane α-helical segments. MleN of B. subtilis (468 aas) also exhibits 12 putative TMSs.

The transport reaction catalyzed by NhaC is probably:

Na+ (in) + nH+ (out) ⇌ Na+ (out) + nH+ (in). (n > 1)

That catalyzed by MleN is probably:

Malate (out) + H+ (out) + Lactate (in) + Na+ (in) ⇌ Malate (in) + H+ (in) + Lactate (out) + Na+ (out)